Pathway figure: SARS‐CoV‐2 modulation of RIG‐I‐MAVS signaling: Potential mechanisms of impairment on host antiviral immunity and therapeutic approaches
Paper: SARS‐CoV‐2 modulation of RIG‐I‐MAVS signaling: Potential mechanisms of impairment on host antiviral immunity and therapeutic approaches. Mingming Wang, et al. 2022 Sep;1(2):e29. PMC9878249, F3
Possible Homo sapiens genes, matched automatically to the figure's text: TRAF3, MAVS, TBK1, IRF3, IRF7

Caption: RLR signaling pathways. Binding of viral components to RIG‐I and MDA5 induces their interaction with MAVS via their common CARDs. MAVS activates NF‐κB pathway and IRF3 and IRF7 pathway induces the expression of type I IFN genes. CARD, caspase activation and recruitment domain; IFN, interferon; IRF, interferon regulatory factor; MAVS, mitochondrial antiviral signaling; MDA5, melanoma differentiation‐associated protein 5; RIG‐I, retinoic acid‐inducible gene I; RLR, RIG‐I‐like receptor.
